Organism: Escherichia coli K-12

Transport:
Adenosine triphosphate [Cytosol] + Water [Cytosol] + DL-O-Phosphoserine [Periplasmic Space] => Hydrogen Ion [Cytosol] + Phosphate [Cytosol] + Adenosine diphosphate [Cytosol] + DL-O-Phosphoserine [Cytosol]; enzyme in Inner Membrane
3-Aminopropylphosphonate [Periplasmic Space] + Adenosine triphosphate [Cytosol] + Water [Cytosol] => 3-Aminopropylphosphonate [Cytosol] + Adenosine diphosphate [Cytosol] + Phosphate [Cytosol] + Hydrogen Ion [Cytosol]; enzyme in Inner Membrane
Water [Cytosol] + DL-O-Phosphoserine [Periplasmic Space] => Phosphate [Cytosol] + Hydrogen [Cytosol] + DL-O-Phosphoserine [Cytosol]; enzyme in Inner Membrane
DL-O-Phosphoserine [Periplasmic Space] + Water [Cytosol] => DL-O-Phosphoserine [Cytosol] + Phosphate [Cytosol] + Adenosine diphosphate [Cytosol] + Hydrogen [Cytosol]; enzyme in Inner Membrane
DL-O-Phosphoserine [Periplasmic Space] + Water [Cytosol] => DL-O-Phosphoserine [Cytosol] + Adenosine diphosphate [Cytosol] + Phosphate [Cytoplasm] + Hydrogen [Cytosol]; enzyme in Inner Membrane

Subunits:
Putative phosphonates transport system permease protein phnE (phnE, UniProt P16683), 2 copies. Involved in transporter activity. Part of the binding-protein-dependent transport system for phosphonates; probably responsible for the translocation of the substrate across the membrane.
Phosphonates import ATP-binding protein PhnC (phnC, UniProt P16677), 2 copies, EC 3.6.3.28. Inorganic ion transport and metabolism. Part of the ABC transporter complex PhnCDE involved in phosphonates, phosphate esters, phosphite and phosphate import. Responsible for energy coupling to the transport system.
Phosphonates-binding periplasmic protein (phnD, UniProt P16682). Phosphonate binding protein that is part of the phosphonate uptake system. Exhibits high affinity for 2-aminoethylphosphonate, and somewhat less affinity to ethylphosphonate, methylphosphonate, phosphonoacetate and phenylphosphonate.

Enzyme or complex: phosphonate ABC transporter